N-methyl-4-aminophenol
Rattus norvegicus, Comparative Toxicogenomics Database, MeSH C014112

Interactions in context:
- [[FMO1 protein co-treated with NADP] results in increased metabolism of 4-fluoro-N-methylaniline] which results in increased chemical synthesis of N-methyl-4-aminophenol (PMID 20369854)
- Methimazole inhibits the reaction [[[FMO1 protein co-treated with NADP] results in increased metabolism of 4-fluoro-N-methylaniline] which results in increased chemical synthesis of N-methyl-4-aminophenol] (PMID 20369854)
